EC 3.6.1.15: nucleoside-triphosphate phosphatase (BRENDA) (part 2 of 3)
Reaction: a nucleoside triphosphate + H2O = a nucleoside diphosphate + phosphate

Xu, W.; Jones, C.R.; Dunn, C.A.; Bessman, M.J. Gene ytkD of Bacillus subtilis encodes an atypical nucleoside triphosphatase member of the Nudix hydrolase superfamily (2004), J. Bacteriol., 186, 8380-8384.
Organisms: Bacillus subtilis, Bacillus subtilis 168
Protein: gene ytkD [Bacillus subtilis, Bacillus subtilis 168]
Substrates and products: dNTP + H2O -> dNDP + phosphate [Bacillus subtilis, Bacillus subtilis 168]
Metals and ions: Mg2+ [Bacillus subtilis]
pH optimum: 8.5 (assay at) [Bacillus subtilis]
Temperature optimum: 37 °C (assay at) [Bacillus subtilis]
Cloning: gene ytkD, expression in Escherichia coli strain HMS174, complementation of the mutT mutator phenotype in Escherichia coli strain SB3 lacking a functional mutT gene [Bacillus subtilis]
Purification: recombinant enzyme from Escherichia coli strain HMS174 by streptomycin sulfate treatment and gel filtration [Bacillus subtilis]
Names used: the enzyme is a member of the Nudix hydrolase superfamily [Bacillus subtilis]; nucleoside triphosphatase [Bacillus subtilis]; YtkD [Bacillus subtilis]

Kim, J.; Parker, J.S.; Murray, K.E.; Nibert, M.L. Nucleoside and RNA triphosphatase activities of Orthoreovirus transcriptase cofactor mu2 (2004), J. Biol. Chem., 279, 4394-4403.
Organisms: mammalian orthoreovirus, mammalian orthoreovirus mORV
Protein: mORV [mammalian orthoreovirus, mammalian orthoreovirus mORV]
Natural substrates and products: RNA + H2O -> ? (removal of the gamma-phosphate) [mammalian orthoreovirus]
Substrates and products: ATP + H2O -> ADP + phosphate [mammalian orthoreovirus, mammalian orthoreovirus mORV]; CTP + H2O -> CDP + phosphate [mammalian orthoreovirus, mammalian orthoreovirus mORV]; GTP + H2O -> GDP + phosphate [mammalian orthoreovirus, mammalian orthoreovirus mORV]; the virus core particles, an icosahedral multienzyme complex, and the transcriptase cofactor my2 show nucleoside triphosphatase activity [mammalian orthoreovirus, mammalian orthoreovirus mORV]; UTP + H2O -> UDP + phosphate [mammalian orthoreovirus, mammalian orthoreovirus mORV]
Metals and ions: Ca2+ (activates) [mammalian orthoreovirus]; Mg2+ (activates) [mammalian orthoreovirus]; Mn2+ (activates) [mammalian orthoreovirus]; the enzyme activity depends on divalent cations and prefers Mg2+, Ca2+, and Mn2+ [mammalian orthoreovirus]
KM: 0.00032 mM for RNA (wild-type transcriptase cofactor my2, 22°C, 6.5-7.0) [mammalian orthoreovirus]; 2.5 mM for ATP (wild-type transcriptase cofactor my2, 22°C, 6.5-7.0) [mammalian orthoreovirus]; 3.7 mM for GTP (wild-type transcriptase cofactor my2, 22°C, 6.5-7.0) [mammalian orthoreovirus]; 3.8 mM for CTP (wild-type transcriptase cofactor my2, 22°C, 6.5-7.0) [mammalian orthoreovirus]; 9.4 mM for UTP (wild-type transcriptase cofactor my2, 22°C, 6.5-7.0) [mammalian orthoreovirus]
kcat: 0.005 s-1 for RNA (wild-type transcriptase cofactor my2, 22°C, 6.5-7.0) [mammalian orthoreovirus]; 7.3 s-1 for UTP (wild-type transcriptase cofactor my2, 22°C, 6.5-7.0) [mammalian orthoreovirus]; 8 s-1 for CTP (wild-type transcriptase cofactor my2, 22°C, 6.5-7.0) [mammalian orthoreovirus]; 9.8 s-1 for GTP (wild-type transcriptase cofactor my2, 22°C, 6.5-7.0) [mammalian orthoreovirus]; 13.8 s-1 for ATP (wild-type transcriptase cofactor my2, 22°C, 6.5-7.0) [mammalian orthoreovirus]
Source tissue: the transcriptase cofactor my2 is associated to microtubules in host cells, overview [mammalian orthoreovirus]
Variants: K415A/K419A (site-directed mutagenesis, mutation of residues in the nucleotide binding domain of transcriptase cofactor my2, leads to loss of enzyme activity) [mammalian orthoreovirus]
pH optimum: 6.5-7 [mammalian orthoreovirus]
pH range: 5.7-9 (50% of maximal activity at pH 5.7, and pH 9.0) [mammalian orthoreovirus]
Temperature optimum: 22 °C (assay at room temperature) [mammalian orthoreovirus]
Cloning: gene M1, expression of transcriptase cofactor my2 mutant K415A/K419A in Spodoptera frugiperda Sf21 insect cells using the baculovirus system [mammalian orthoreovirus]
Purification: transcriptase cofactor my2 from host nucleoplasma by ion exchange and adsorption chromatography at room temperature [mammalian orthoreovirus]

Ivanov, K.A.; Ziebuhr, J. Human coronavirus 229E nonstructural protein 13: characterization of duplex-unwinding, nucleoside triphosphatase, and RNA 5-triphosphatase activities (2004), J. Virol., 78, 7833-7838.
Organisms: Human coronavirus 229E
Protein: HCoV-229E
Substrates and products: ATP + H2O -> ADP + phosphate; dATP + H2O -> dADP + phosphate; GTP + H2O -> GDP + phosphate; the enzyme hydrolyzes all natural ribonucleotides and nucleotides, the enzyme also mediates RNA 5'-triphosphatase activity using the NTPase active site, this activity is inhibited by ATP, overview
Metals and ions: Zn2+ (the enzyme contains an N-terminal zinc binding domain)
Subunits: the enzyme contains an N-terminal zinc binding domain and a C-terminal superfamily 1 helicase domain
Cloning: nsp13, expression of the His-tagged enzyme in insect cells
Purification: recombinant His-tagged enzyme from insect cells
Names used: nonstructural protein 13; nsp13; NTPase

Benarroch, D.; Selisko, B.; Locatelli Giada, A.; Maga, G.; Romette, J.L.; Canard, B. The RNA helicase, nucleotide 5'-triphosphatase, and RNA 5'-triphosphatase activities of Dengue virus protein NS3 are Mg2+-dependent and require a functional Walker B motif in the helicase catalytic core (2004), Virology, 328, 208-218.
Organisms: Dengue virus
Natural substrates and products: ATP + H2O -> ADP + phosphate (ATPase activity); the enzyme is involved in RNA replication and capping, overview; NTP + H2O -> NDP + phosphate (NTPase activity)
Substrates and products: the multifunctional enzyme shows RNA helicase, nucleotide 5'-triphosphatase, and RNA 5'-triphosphatase activities, which are located on the C-terminal 54-kDa domain, overview
Metals and ions: Mg2+ (strictly dependent on, coordination of Mg2+ by the Walker B motif, required for all three activities, the RNA helicase, nucleotide 5'-triphosphatase, and RNA 5'-triphosphatase activity)
Activators (+): DTT
KM: kinetics; 0.108 mM for ATP (recombinant wild-type enzyme, pH 7.4, 30°C)
Specific activity: the RNA helicase, nucleotide 5'-triphosphatase, and RNA 5'-triphosphatase activities of wild-type andmutant enzymes, overview
Variants: D284A (site-directed mutagenesis, mutation in the Walker B motif, inactive mutant); E285A (site-directed mutagenesis, mutation in the Walker B motif, the mutant does not show RTPase and NTPase activities, and is unable to remove gamma-phosphate from substrate pppAC5); E578A (site-directed mutagenesis, mutation of a highly conserved residue, the mutant retains full NTPase, RTPase and helicase activities); K199A (site-directed mutagenesis, mutation in the Walker B motif, the mutant does not show RTPase and NTPase activities, and is unable to remove gamma-phosphate from substrate pppAC5); construction of mutant DELTANS3 comprising the C-terminal 54-kDa domain of NS3, amino acid residues 169-619; R513A (site-directed mutagenesis, mutation in the C-terminal domain of DELTANS3, the mutation reduces NTPase activity, abrogates helicase activity and strongly diminishes RTPase activity)
Subunits: RNA helicase, nucleotide 5'-triphosphatase, and RNA 5'-triphosphatase activities are located on the C-terminal 54-kDa domain, the RTPase activity requuires an intact Walker B motif in the helicase core
pH optimum: 7.4 (ATPase assay at); 7.5 (helicase assay at)
Temperature optimum: 25 °C (helicase assay at); 30 °C (ATPase assay at)
Cloning: expression of His6-tagged wild-type and mutant enzymes in Escherichia coli strain BL21(DE3)
Purification: recombinat His6-tagged wild-type and mutant enzymes from Escherichia coli strain BL21(DE3) by nickel affinity chromatography and gel filtration
Names used: NS3; nucleotide 5'-triphosphatase; protein NS3

Li, J.X.; Pang, Y.Z.; Tang, C.S.; Li, Z.Q. Protective effect of taurine on hypochlorous acid toxicity to nuclear nucleoside triphosphatase in isolated nuclei from rat liver (2004), World J. Gastroenterol., 10, 694-698.
Organisms: Rattus norvegicus
Protein: male sprague-dawley rats
Substrates and products: ATP + H2O -> ADP + phosphate; GTP + H2O -> GDP + phosphate (preferred substrate)
Activators (+): taurine (activates the enzyme, and acts as antagonist and reduces the hypochlorous acid toxicity)
Inhibitors (-): HOCl (inhibits the muclear NTPase, taurine acts as antagonist and reduces the hypochlorous acid toxicity)
Localisation: nucleus (nuclear envelope)
Source tissue: liver
Temperature optimum: 30 °C (assay at)
Purification: partially, isolation of hepatic nuclei
Names used: NTPase; nucleoside triphosphatase

Wen, G.; Chen, C.; Luo, X.; Wang, Y.; Zhang, C.; Pan, Z. Identification and characterization of the NTPase activity of classical swine fever virus (CSFV) nonstructural protein 3 (NS3) expressed in bacteria (2007), Arch. Virol., 152, 1565-1573.
Organisms: Classical swine fever virus, Classical swine fever virus CSFV
Protein: CSFV [Classical swine fever virus, Classical swine fever virus CSFV]
Natural substrates and products: ATP + H2O -> ADP + phosphate [Classical swine fever virus, Classical swine fever virus CSFV]; CTP + H2O -> CDP + phosphate [Classical swine fever virus]; dATP + H2O -> dADP + phosphate [Classical swine fever virus]; dCTP + H2O -> dCDP + phosphate [Classical swine fever virus]; dGTP + H2O -> dGDP + phosphate [Classical swine fever virus]; dUTP + H2O -> dUDP + phosphate [Classical swine fever virus]; GTP + H2O -> GDP + phosphate [Classical swine fever virus, Classical swine fever virus CSFV]; the viral NS3 protein, i.e. NS3FL, and its N-terminal truncated version ntNS3, recombinantly expressed in Escherichia coli, contain specific polynucleotide-stimulated NTPase acitivity, the enzyme activity is essential for viral replication [Classical swine fever virus, Classical swine fever virus CSFV]; UTP + H2O -> UDP + phosphate [Classical swine fever virus, Classical swine fever virus CSFV]
Substrates and products: the conserved motif I, GXGK232T, is required for NTPase activity of the viral NS3 protein, while motif III is not [Classical swine fever virus, Classical swine fever virus CSFV]
Metals and ions: Mg2+ (required, activates) [Classical swine fever virus]
Activators (+): Poly(U) (the activation by poly(U) is inhibited by K+) [Classical swine fever virus]
Inhibitors (-): EDTA [Classical swine fever virus]
kcat: 82 s-1 for dUTP (pH 6.5, 37°C, recombinant truncated protein ntNS3, in absence of poly(U)) [Classical swine fever virus]; 114 s-1 for UTP (pH 6.5, 37°C, recombinant truncated protein ntNS3, in absence of poly(U)) [Classical swine fever virus]; 135 s-1 for dCTP (pH 6.5, 37°C, recombinant truncated protein ntNS3, in absence of poly(U)) [Classical swine fever virus]; 136 s-1 for dGTP (pH 6.5, 37°C, recombinant truncated protein ntNS3, in absence of poly(U)) [Classical swine fever virus]; 155 s-1 for ATP (pH 6.5, 37°C, recombinant truncated protein ntNS3, in absence of poly(U)) [Classical swine fever virus]; 208 s-1 for dATP (pH 6.5, 37°C, recombinant truncated protein ntNS3, in absence of poly(U)) [Classical swine fever virus]; 220 s-1 for CTP (pH 6.5, 37°C, recombinant truncated protein ntNS3, in absence of poly(U)) [Classical swine fever virus]; 400 s-1 for GTP (pH 6.5, 37°C, recombinant truncated protein ntNS3, in absence of poly(U)) [Classical swine fever virus]; 1875 s-1 for dUTP (pH 6.5, 37°C, recombinant truncated protein ntNS3, in presence of poly(U)) [Classical swine fever virus]; 2162 s-1 for UTP (pH 6.5, 37°C, recombinant truncated protein ntNS3, in presence of poly(U)) [Classical swine fever virus]; 2286 s-1 for CTP (pH 6.5, 37°C, recombinant truncated protein ntNS3, in presence of poly(U)) [Classical swine fever virus]; 2500 s-1 for dGTP (pH 6.5, 37°C, recombinant truncated protein ntNS3, in presence of poly(U)) [Classical swine fever virus]; 2963 s-1 for GTP (pH 6.5, 37°C, recombinant truncated protein ntNS3, in presence of poly(U)) [Classical swine fever virus]; 3150 s-1 for dATP (pH 6.5, 37°C, recombinant truncated protein ntNS3, in presence of poly(U)) [Classical swine fever virus]; 4384 s-1 for ATP (pH 6.5, 37°C, recombinant truncated protein ntNS3, in presence of poly(U)) [Classical swine fever virus]; 5096 s-1 for dCTP (pH 6.5, 37°C, recombinant truncated protein ntNS3, in presence of poly(U)) [Classical swine fever virus]
Variants: A354V (site-directed mutagenesis of the motif III residue does not affect the enzyme activity and kinetics) [Classical swine fever virus]; K232A (site-directed mutagenesis of the conserved motif I residue leads to inactivation of the mutant) [Classical swine fever virus]
Subunits: x * 60000, recombinant full-length NS3 protein, SDS-PAGE [Classical swine fever virus]
Molecular weight: 60000 Da (x * 60000, recombinant full-length NS3 protein, SDS-PAGE) [Classical swine fever virus]
pH optimum: 6-9 (broad range optimum, pH profile) [Classical swine fever virus]
pH range: 5.5-9 (pH profile) [Classical swine fever virus]
Temperature optimum: 37 °C (assay at) [Classical swine fever virus]
Cloning: DNA and amino acid sequence determination and analysis, functional expression of His-tagged full-length viral NS3 protein, i.e. NS3FL, and its N-terminal truncated version ntNS3 in Escherichia coli [Classical swine fever virus]
Purification: recombinant His-tagged full-length viral NS3 protein and N-terminal truncated version ntNS3 from Escherichia coli by nickel affinity chromatography and dialysis [Classical swine fever virus]
Names used: the enzyme is a nonstructural protein 3, NS3 of family Flaviviridae members [Classical swine fever virus]; NS3 protein [Classical swine fever virus]; NS3FL [Classical swine fever virus]; NTPase [Classical swine fever virus]

Placzek, W.J.; Almeida, M.S.; Wuethrich, K. NMR structure and functional characterization of a human cancer-related nucleoside triphosphatase (2007), J. Mol. Biol., 367, 788-801.
Organisms: Homo sapiens
Natural substrates and products: ADP + H2O -> AMP + phosphate; ATP + H2O -> ADP + phosphate; CTP + H2O -> CDP + phosphate; GTP + H2O -> GDP + phosphate; TTP + H2O -> TDP + phosphate; UTP + H2O -> UDP + phosphate
Substrates and products: ATP + H2O -> ADP + phosphate (HCR-NTPase contains both residues E113 and G115, and has nearly identical hydrolysis rates for ATP and GTP); GTP + H2O -> GDP + phosphate (HCR-NTPase contains both residues E113 and G115, and has nearly identical hydrolysis rates for ATP and GTP); HCR-NTPase is a non-selective NTPase with only slightly higher activity for purine nucleoside triphosphates, and with a comparatively low rate of hydrolysis, structural basis of HCR-NTPase activity, overview
Metals and ions: Mg2+
KM: 0.004 mM for GTP (pH 7.0, 22°C, recombinant wild-type enzyme); 0.005 mM for ATP (pH 7.0, 22°C, recombinant wild-type enzyme); 0.005 mM for UTP (pH 7.0, 22°C, recombinant wild-type enzyme); 0.006 mM for CTP (pH 7.0, 22°C, recombinant wild-type enzyme); 0.007 mM for TTP (pH 7.0, 22°C, recombinant wild-type enzyme); 0.046 mM for ADP (pH 7.0, 22°C, recombinant wild-type enzyme)
kcat: 0.0051 s-1 for ADP (pH 7.0, 22°C, recombinant wild-type enzyme); 0.007 s-1 for UTP (pH 7.0, 22°C, recombinant wild-type enzyme); 0.0073 s-1 for CTP (pH 7.0, 22°C, recombinant wild-type enzyme); 0.0074 s-1 for TTP (pH 7.0, 22°C, recombinant wild-type enzyme); 0.0076 s-1 for GTP (pH 7.0, 22°C, recombinant wild-type enzyme); 0.0086 s-1 for ATP (pH 7.0, 22°C, recombinant wild-type enzyme)
Variants: E113T (site-directed mutagenesis, the mutation in the NTP binding site has a significant effect on the hydrolysis rate of the purine nucleotides, but has only a small effect on the protein structure); G115H (site-directed mutagenesis, the mutation in the NTP binding site has a significant effect on the hydrolysis rate of the purine nucleotides, but has only a small effect on the protein structure)
Subunits: x * 20500, recombinant enzyme, SDS-PAGE; three-dimensional structure determination by NMR and MALDI-TOF mass spectrometry, and structure analysis. The structure of the protein in its complex with ATPgammaS forms a three-layered alpha/beta sandwich, with a central nine-stranded beta-sheet surrounded by five alpha-helices. Sequence and three-dimensional structure comparisons with AAA+ ATPases revealed the presence of Walker A, GPPGVGKT, and Walker B, VCVIDEIG, motifs, overview
Molecular weight: 20500 Da (x * 20500, recombinant enzyme, SDS-PAGE)
pH optimum: 7 (assay at)
Temperature optimum: 22 °C (assay at room temperature)
Cloning: DNA and amino acid sequence determination and analysis, expression of wild-type and mutant enzymes in Escherichia coli
Purification: recombinant wild-type and mutant enzymes from Escherichia coli by cation exchange chromatography and gel filtration to homogeneity
Names used: HCR-NTPase; human cancer-related nucleoside triphosphatase; non-specific nucleoside triphosphatase

Chiang, P.; Sampaleanu, L.M.; Ayers, M.; Pahuta, M.; Howell, P.L.; Burrows, L.L. Functional role of conserved residues in the characteristic secretion NTPase motifs of the Pseudomonas aeruginosa type IV pilus motor proteins PilB, PilT and PilU (2008), Microbiology, 154, 114-126.
Organisms: Pseudomonas aeruginosa, Pseudomonas aeruginosa PAK
Protein: genes pilB, pilT and pilU [Pseudomonas aeruginosa, Pseudomonas aeruginosa PAK]
Substrates and products: ATP + H2O -> ADP + phosphate (recombinant His-tagged PilB, PilT, and PilU show ATPase activity in vitro with requirement for three invariant acidic residues in the Asp Box motif, and for two invariant His residues in the His Box motif to varying extents, overview) [Pseudomonas aeruginosa, Pseudomonas aeruginosa PAK]; NTP + H2O -> NDP + phosphate [Pseudomonas aeruginosa, Pseudomonas aeruginosa PAK]
Metals and ions: Mg2+ [Pseudomonas aeruginosa]
Specific activity: activity of mutant enzymes, overview [Pseudomonas aeruginosa]; 0.00008 µmol/min/mg (PilU) [Pseudomonas aeruginosa]; 0.00012 µmol/min/mg (PilT) [Pseudomonas aeruginosa]; 0.00018 µmol/min/mg (PilB) [Pseudomonas aeruginosa]
Variants: D160N (site-directed mutagenesis, mutation of the Asp Box motif residue in PilT) [Pseudomonas aeruginosa]; E159Q (site-directed mutagenesis, mutation of the Asp Box motif residue in PilT) [Pseudomonas aeruginosa]; E163Q (site-directed mutagenesis, mutation of the Asp Box motif residue in PilT) [Pseudomonas aeruginosa]; E204Q (site-directed mutagenesis, mutation of the Walker B motif residue in PilT) [Pseudomonas aeruginosa]; G135S (site-directed mutagenesis, mutation of the Walker A motif residue in PilT) [Pseudomonas aeruginosa]; H222A (site-directed mutagenesis, mutation of the His Box motif residue in PilT) [Pseudomonas aeruginosa]; H229A (site-directed mutagenesis, mutation of the His Box motif residue in PilT) [Pseudomonas aeruginosa]; mutation of conserved Walker A or Walker B residues in any of the three ATPases abrogates twitching motility, and for the Walker A mutant of PilT causes loss of polar localization, construction of diverse mutants of the type IV pilus motor proteins, overview [Pseudomonas aeruginosa]
Subunits: the type IV pilus motor proteins contain conserved residues in the Walker A, Walker B, and Asp Box and His Box motifs characteristic of secretion NTPases, overview [Pseudomonas aeruginosa]
pH optimum: 7.5 (assay at) [Pseudomonas aeruginosa]
Temperature optimum: 24 °C (assay at) [Pseudomonas aeruginosa]
Cloning: genes pilB, pilT and pilU, DNA and amino acid sequence determination and anaylsis, expression of N-terminally His6-tagged wild-type and mutant enzymes in Escherichia coli strain Bl21 [Pseudomonas aeruginosa]
Purification: recombinant His6-tagged wild-type and mutant enzymes from Escherichia coli strain Bl21 by nickel affinity chromatography [Pseudomonas aeruginosa]
Names used: PilB and PilT are bipolar proteins belonging to the secretion NTPase superfamily [Pseudomonas aeruginosa]; PilB [Pseudomonas aeruginosa]; PilT [Pseudomonas aeruginosa]; PilU [Pseudomonas aeruginosa]; T4P motor protein [Pseudomonas aeruginosa]; type IV pilus motor protein [Pseudomonas aeruginosa]

He, Z.G.; Feng, Y.; Wang, J.; Jiang, P.X. The regulatory function of N-terminal AAA+ ATPase domain of eukaryote-like archaeal Orc1/Cdc6 protein during DNA replication initiation (2008), Arch. Biochem. Biophys., 471, 176-183.
Organisms: Saccharolobus solfataricus
Natural substrates and products: ATP + H2O -> ADP + phosphate; the N-terminal AAA+ ATPase domains of Orc1/Cdc6 proteins show DNA-binding activities and functional interactions with other Cdc6 proteins, on duplex DNA substrates derived from the origins of Sulfolobus solfataricus, overview. ATPase domain of Cdc6-2 retains both DNA-binding activity and regulating effect on that of Cdc6-3 at the origin, overview
Substrates and products: Cdc6-1 significantly improves DNA-binding activity at the forked substrate, but only shows a very weak ability towards the blunt DNA substrate
Activators (+): the ATPase domain of Cdc6-2 retains to a great extent the origin DNA-binding activity, and likewise maintains its stimulating effect on Cdc6-3, the ATPase domain of Cdc6-1, which also stimulated the DNA-binding ability of Cdc6-3
Inhibitors (-): the ATPase domain of Cdc6-3, although having lost much of its DNA-binding activity from the origin, inhibits both Cdc6-1 and Cdc6-2

Hobel, C.F.; Albers, S.V.; Driessen, A.J.; Lupas, A.N. The Sulfolobus solfataricus AAA protein Sso0909, a homologue of the eukaryotic ESCRT Vps4 ATPase (2008), Biochem. Soc. Trans., 36, 94-98.
Organisms: Saccharolobus solfataricus
Protein: SSO0909 (Q97ZJ7) (gene sso0909)
Natural substrates and products: Sso0909 is an orthologue of the eukaryotic endosomal sorting complex required for transport, ESCRT, ATPase Vps4, i.e. vacular protein sorting 4. Sso0909 is not involved in a cellular protection mechanism, but is required during normal cell growth
Variants: targeted gene disruption of gene sso0909 via genetic recombination, mutant phenotype, overview
Cloning: gene sso0909, DNA and amino acid sequence determination and analysis, expression analysis, sequence comparisons, phylogenetic analysis, overview. Expression of GST-tagged Sso0909 in Escherichia coli, overexpression of His10-tagged Sso0909 in Sulfolobus solfataricus
Purification: recombinant GST-tagged Sso0909 from Escherichia coli by glutathione affinity chromatography and gel filtration, recombinant His10-tagged Sso0909 from Sulfolobus solfataricus by nickel affinity chromatography and gel filtration to homogeneity
Names used: Sso0909 is an AAA protein; Sso0909

Sheng, D.; Li, M.; Jiao, J.; Ni, J.; Shen, Y. Co-expression with RadA and the characterization of stRad55B, a RadA paralog from the hyperthermophilic crenarchaea Sulfolobus tokodaii (2008), Sci. China C Life Sci., 51, 60-65.
Organisms: Sulfurisphaera tokodaii
Natural substrates and products: ATP + H2O -> ADP + phosphate
Substrates and products: ATP + H2O -> ADP + phosphate (Rad55B has a very weak ATPase activity and the activity is not stimulated by DNA); Rad55B also performs DNA repair, DNA binding using single-stranded or double-stranded 84mer oligonucleotide as substrate, Rad55B is a homologue of RadA, that is able to perform DNA strand exchanges using circular single-stranded M13mp18 virion DNA as substrate, overview
Metals and ions: Mg2+
Activators (+): Rad55B is induced by UV light. Rad55B has a very weak ATPase activity which is not stimulated by DNA
pH optimum: 7 (DNA repair aasay at); 7.5 (ATPase assay at)
Temperature optimum: 60 °C (ATPase assay at)
Cloning: expression of untagged Rad55B in Escherichia coli strain BL21(DE3)
Names used: Rad55B

Sivuk, V.F.; Rusina, I.M.; Makarchikov, A.F. Purification and characteristics of functional properties of soluble nucleoside triphosphatase (apyrase) from bovine brain (2008), Biochemistry (Moscow), 73, 1047-1052.
Organisms: Bos taurus
Natural substrates and products: ADP + H2O -> AMP + phosphate (0.5 mM, 25% relative activity towards ADP compared to CTP, no activity towards AMP); ATP + H2O -> ADP + phosphate (0.5 mM, 32% relative activity compared to CTP); CDP + H2O -> CMP + phosphate (0.5 mM, 41% relative activity towards CDP, no activity towards CMP); CTP + H2O -> CDP + phosphate (0.5 mM, 100% relative activity); GDP + H2O -> GMP + phosphate (0.5 mM, 19% relative activity towards GDP compared to CTP, no activity towards GMP); GTP + H2O -> GDP + phosphate (0.5 mM, 30% relative activity compared to CTP); IDP + H2O -> IMP + phosphate (0.5 mM, 41% relative activity towards IDP compared to CTP, 5.3% relative activity towards IMP compared to CTP); ITP + H2O -> IDP + phosphate (0.5 mM, 58% relative activity compared to CTP); UDP + H2O -> UMP + phosphate (0.5 mM, 32% relative activity compared to CTP, 8.2% relative activity towards UMP compared to CTP); UTP + H2O -> UDP + phosphate (0.5 mM, 66% relative activity compared to CTP); XTP + H2O -> XDP + phosphate (0.5 mM, 40% relative activity compared to CTP)
Substrates and products: CDP + H2O -> CMP + phosphate (0.5 mM, 41% relative activity towards CDP compared to CTP, no activity towards CMP); IDP + H2O -> IMP + phosphate (0.5 mM, 41% relative activity towards IDP, 5.3% relative activity towards IMP compared to CTP); UDP + H2O -> UMP + phosphate (0.5 mM, 32% relative activity, 8.2% relative activity towards UMP compared to CTP)
Metals and ions: Ba2+ (5 mM, unable to stimulate enzyme activity); Ca2+ (5 mM, 52% relative enzyme activity in presence of); Co2+ (5 mM, 60% relative enzyme activity in presence of); Cu2+ (5 mM, 46% relative enzyme activity in presence of); Mg2+ (5 mM, 100% relative enzyme activity in presence of); Mn2+ (5 mM, 73% relative enzyme activity in presence of); Zn2+ (5 mM, 34% relative enzyme activity in presence of)
Activators (+): 2-oxoglutarate (stimulating in physiological concentrations, 148% relative activity at a concentration of 0.5 mM, 128% relative activity at a concentration of 0.05 mM); acetyl-CoA (stimulating in physiological concentrations, 148% relative activity at a concentration of 0.5 mM, 127% relative activity at a concentration of 0.05 mM); D-fructose 1,6-bisphosphate (stimulating in physiological concentrations, 155% relative activity at a concentration of 0.5 mM, 126% relative activity at a concentration of 0.05 mM)
Inhibitors (-): propionate (39% relative activity at a concentration of 0.5 mM, 63% relative activity at a concentration of 0.05 mM)
KM: 0.025 mM for ITP (in presence of 10 mM Mg2+); 0.041 mM for GTP (in presence of 10 mM Mg2+); 0.086 mM for UTP (in presence of 10 mM Mg2+); 0.15 mM for CTP (in presence of 10 mM Mg2+); 0.26 mM for ATP (in presence of 10 mM Mg2+); 0.5 mM for CDP (in presence of 10 mM Mg2+)
Specific activity: dependence on bivalent cations and broad substrate specificity towards nucleoside-5'-tri- and -diphosphates reveal similarities to apyrases
Localisation: cytosol
Source tissue: brain (purified from); heart (expression in); kidney (expression in); liver (expression in); lung (expression in); small intestine (expression in); spleen (expression in)
Subunits: x * 60200, SDS-PAGE
Molecular weight: 58600 Da (gel filtration, at 4°C in 20 mM Tris-HCl, 0.1 M NaCl, pH 7.5); 60200 Da (SDS-PAGE)
pH optimum: 7.5
pH range: 6-8.5 (pH 6.0: about 55% of maximal activity, pH 8.5: about 55% of maximal activity)
Temperature optimum: 37 °C (assay at)
Purification: gel filtration, SDS-PAGE
Names used: nucleoside triphosphatase

Buchko, G.W.; Litvinova, O.; Robinson, H.; Yakunin, A.F.; Kennedy, M.A. Functional and structural characterization of DR_0079 from Deinococcus radiodurans, a novel nudix hydrolase with a preference for cytosine (deoxy)ribonucleoside 5-di- and triphosphates (2008), Biochemistry, 47, 6571-6582.
Organisms: Deinococcus radiodurans
Protein: DR_0179 (Q9RXX6)
Natural substrates and products: ADP + H2O -> AMP + phosphate (relative substrate activity toward a variety of nucleoside di- and triphosphate substrates); ATP + H2O -> ADP + phosphate (relative substrate activity toward a variety of nucleoside di- and triphosphate substrates); CDP + H2O -> CMP + phosphate (first nudix hydrolase observed to have a marked preference for CDP and CTP, activity at the site of the phosphodiester bond corroborated using 31P NMR spectroscopy, nucleophilic substitution at the beta-phosphorus); CTP + H2O -> CDP + phosphate (first nudix hydrolase observed to have a marked preference for CDP and CTP, activity at the site of the phosphodiester bond corroborated using 31P NMR spectroscopy, nucleophilic substitution at the beta-phosphorus); dADP + H2O -> dAMP + phosphate (relative substrate activity toward a variety of nucleoside di- and triphosphate substrates); dATP + H2O -> dADP + phosphate (relative substrate activity toward a variety of nucleoside di- and triphosphate substrates); dCDP + H2O -> dCMP + phosphate (next most preferred substrates with a relative activity of <50% compared to CDP, activity at the site of the phosphodiester bond corroborated using 31P NMR spectroscopy); dCTP + H2O -> dCDP + phosphate (next most preferred substrates with a relative activity of <50% compared to CDP, activity at the site of the phosphodiester bond corroborated using 31P NMR spectroscopy); dGDP + H2O -> dGMP + phosphate (relative substrate activity toward a variety of nucleoside di- and triphosphate substrates); dGTP + H2O -> dGDP + phosphate (relative substrate activity toward a variety of nucleoside di- and triphosphate substrates); dITP + H2O -> dTDP + phosphate; GDP + H2O -> GMP + phosphate (relatively low substrate activity); GTP + H2O -> GDP + phosphate (relatively low substrate activity); IDP + H2O -> IMP + phosphate (activity at the site of the phosphodiester bond corroborated using 31P NMR spectroscopy, low substrate activity); ITP + H2O -> IDP + phosphate; TDP + H2O -> TMP + phosphate (relative substrate activity toward a variety of nucleoside di- and triphosphate substrates); TTP + H2O -> TDP + phosphate (relative substrate activity toward a variety of nucleoside di- and triphosphate substrates); UDP + H2O -> UMP + phosphate (relative low substrate activity); UTP + H2O -> UDP + phosphate (relative low substrate activity)
Metals and ions: Co2+ (lower activity in presence of Co2+ than in presence of Mn2+); Mg2+ (highest value for Mg2+ requirement in metal profile determined); Mn2+ (higher activity in presence of Mn2+ than of Co2+)
KM: 0.023 mM for dCTP (substrate concentration between 0.01 and 4.0 mM, 37°C); 0.034 mM for CTP (substrate concentration between 0.01 and 4.0 mM, 37°C); 0.046 mM for IDP (substrate concentration between 0.01 and 4.0 mM, 37°C); 0.051 mM for dGDP (substrate concentration between 0.01 and 4.0 mM, 37°C); 0.062 mM for dATP (substrate concentration between 0.01 and 4.0 mM, 37°C); 0.082 mM for CDP (substrate concentration between 0.01 and 4.0 mM, 37°C); 0.083 mM for dGTP (substrate concentration between 0.01 and 4.0 mM, 37°C); 0.088 mM for dITP (substrate concentration between 0.01 and 4.0 mM, 37°C); 0.092 mM for GDP (substrate concentration between 0.01 and 4.0 mM, 37°C); 0.092 mM for dCDP (substrate concentration between 0.01 and 4.0 mM, 37°C); 0.105 mM for TDP (substrate concentration between 0.01 and 4.0 mM, 37°C); 0.124 mM for UTP (substrate concentration between 0.01 and 4.0 mM, 37°C); 0.137 mM for UDP (substrate concentration between 0.01 and 4.0 mM, 37°C); 0.138 mM for TTP (substrate concentration between 0.01 and 4.0 mM, 37°C); 0.145 mM for dADP (substrate concentration between 0.01 and 4.0 mM, 37°C); 0.147 mM for ITP (substrate concentration between 0.01 and 4.0 mM, 37°C); 0.217 mM for ADP (substrate concentration between 0.01 and 4.0 mM, 37°C); 0.317 mM for ATP (substrate concentration between 0.01 and 4.0 mM, 37°C); 0.394 mM for GTP (substrate concentration between 0.01 and 4.0 mM, 37°C)
kcat: 0.06 s-1 for IDP (substrate concentration between 0.01 and 4.0 mM, 37°C); 0.18 s-1 for ITP (substrate concentration between 0.01 and 4.0 mM, 37°C); 0.22 s-1 for dITP (substrate concentration between 0.01 and 4.0 mM, 37°C); 0.29 s-1 for ATP (substrate concentration between 0.01 and 4.0 mM, 37°C); 0.29 s-1 for ADP (substrate concentration between 0.01 and 4.0 mM, 37°C); 0.3 s-1 for dCTP (substrate concentration between 0.01 and 4.0 mM, 37°C); 0.31 s-1 for dATP (substrate concentration between 0.01 and 4.0 mM, 37°C); 0.32 s-1 for GTP (substrate concentration between 0.01 and 4.0 mM, 37°C); 0.39 s-1 for GDP (substrate concentration between 0.01 and 4.0 mM, 37°C); 0.4 s-1 for dGTP (substrate concentration between 0.01 and 4.0 mM, 37°C); 0.51 s-1 for dGDP (substrate concentration between 0.01 and 4.0 mM, 37°C); 0.52 s-1 for dADP (substrate concentration between 0.01 and 4.0 mM, 37°C); 0.53 s-1 for UTP (substrate concentration between 0.01 and 4.0 mM, 37°C); 0.59 s-1 for CTP (substrate concentration between 0.01 and 4.0 mM, 37°C); 0.69 s-1 for TTP (substrate concentration between 0.01 and 4.0 mM, 37°C); 1.03 s-1 for TDP (substrate concentration between 0.01 and 4.0 mM, 37°C); 1.12 s-1 for dCDP (substrate concentration between 0.01 and 4.0 mM, 37°C); 1.35 s-1 for UDP (substrate concentration between 0.01 and 4.0 mM, 37°C); 1.67 s-1 for CDP (substrate concentration between 0.01 and 4.0 mM, 37°C)
Specific activity: identification of residues involved in metal and substrate binding using NMR chemical shift mapping experiments, results mapped onto the crystal structure, substrate binding possibilities and biological function discussed, further biochemical studies necessary to determine if the specificity for CDP and CTP is part of its housekeeping duties
Localisation: membrane
pH optimum: 9 (hydrolysis of CDP)
pH range: 9-9.5 (optimal range for hydrolysis of CDP between)
Crystal structure: determined in the metal-free form at 1.9 A resolution, data collection and structure refinement statistics, molscript ribbon representation of the crystal structure
Names used: DR_0079